Mechanisms underlying combinatorial stress effects in C
Stress adaptation in a pathogenic fungus. Alistair J. P. Brown, et al. J Exp Biol. 2014 Jan 1;217(1):144-155. PMC3867497, F5

Mechanisms underlying combinatorial stress effects in C. albicans. Several distinct mechanisms contribute to combinatorial stress effects in C. albicans (see ‘Adaptation to combinatorial stresses’). (A) Classical cross-talk occurs between the MAPK signalling pathways (Alonso ). Hog1 signalling pathway: Ssk2, MAPKKK; Pbs2, MAPKK; Hog1, MAPK/SAPK. Cell integrity pathway: Bck1, MAPKKK; Mkk1, MAPKK; Mkc1, MAPK. Mating/invasive growth pathway: Ste11, MAPKKK; Hst7, MAPKK; Cek1, MAPK. (B) Hsp90 acts as a biological transistor, modulating the activities of the transcription factor Hsf1 and the MAPKs in response to thermal fluctuations (; ). (C) Combinatorial cationic plus oxidative stress leads to stress pathway interference, whereby Hog1 and Cap1 signalling are affected by oxidative and cationic stress, respectively (D.K., M.D.J., A.T. and A.J.P.B., unpublished). (D) There is cross-talk at the chemical level, whereby different reactive oxygen species (ROS), reactive nitrogen species (RNS) and reactive chlorine species (RCS) can be generated spontaneously and by enzymatic catalysis (; ), presumably leading to the activation of different subsets of stress genes.

Text mining of the figure suggests these Homo sapiens genes: HSP90AA1, HSP90B1, TRAP1, HSP90AB1, MAP2K1, HSF1, NR5A1, IP6K1, IP6K2, ARPP21, FAM20C
